Hyperfluorescence Imaging of Kidney Cancer Enabled by Renal Secretion Pathway Dependent Efflux Transport
PMC8635778
